Curated chemical-gene interactions, Comparative Toxicogenomics Database
Organism: Homo sapiens

The compound results in increased activity of protein:
- TRPM2 (PMID 18204483)

Interactions in context:
- ADPRH protein results in increased hydrolysis of the compound metabolite (PMID 21498885)
- the compound inhibits the reaction [ADPRS protein results in increased hydrolysis of O-Acetyl-ADP-Ribose] (PMID 21498885)
- ADPRS protein results in increased hydrolysis of the compound metabolite (PMID 21498885)
- 2-aminoethoxydiphenyl borate inhibits the reaction [the compound results in increased activity of TRPM2 protein] (PMID 18204483)
- 4-amylcinnamoylanthranilic acid inhibits the reaction [the compound results in increased activity of TRPM2 protein] (PMID 18204483, 35395232)
- 4-amylcinnamoylanthranilic acid inhibits the reaction [Cisplatin promotes the reaction [the compound results in increased activity of TRPM2 protein]] (PMID 35395232)
- 4-amylcinnamoylanthranilic acid inhibits the reaction [Eicosapentaenoic Acid promotes the reaction [the compound results in increased activity of TRPM2 protein]] (PMID 35395232)
- 4-amylcinnamoylanthranilic acid inhibits the reaction [Eicosapentaenoic Acid promotes the reaction [Cisplatin promotes the reaction [the compound results in increased activity of TRPM2 protein]]] (PMID 35395232)
- Cisplatin promotes the reaction [the compound results in increased activity of TRPM2 protein] (PMID 35395232)
- Copper Sulfate inhibits the reaction [the compound results in increased activity of TRPM2 protein] (PMID 22750002)
- Eicosapentaenoic Acid promotes the reaction [the compound results in increased activity of TRPM2 protein] (PMID 35395232)
- Eicosapentaenoic Acid promotes the reaction [Cisplatin promotes the reaction [the compound results in increased activity of TRPM2 protein]] (PMID 35395232)
- ferrous chloride inhibits the reaction [the compound results in increased activity of TRPM2 protein] (PMID 22750002)
- lead nitrate inhibits the reaction [the compound results in increased activity of TRPM2 protein] (PMID 22750002)
- Mercuric Chloride inhibits the reaction [the compound results in increased activity of TRPM2 protein] (PMID 22750002)
- Miconazole inhibits the reaction [the compound results in increased activity of TRPM2 protein] (PMID 18204483)
- Selenium Oxides inhibits the reaction [the compound results in increased activity of TRPM2 protein] (PMID 22750002)

Effects on cell and tissue processes:
- the compound results in increased inorganic cation import across plasma membrane, in Neural Stem Cells, Cell Line, Tumor (PMID 27957685)
- [Resveratrol results in decreased NAD biosynthetic process] which results in increased abundance of the compound, in HeLa Cells (PMID 25533949)
- the compound results in increased positive regulation of sequestering of zinc ion, in Neural Stem Cells, Cell Line, Tumor, Mitochondria (PMID 30229906)
- Calcium deficiency inhibits the reaction [the compound results in increased positive regulation of sequestering of zinc ion], in Neural Stem Cells, Cell Line, Tumor, Mitochondria (PMID 30229906)
- N,N,N',N'-tetrakis(2-pyridylmethyl)ethylenediamine inhibits the reaction [the compound results in increased positive regulation of sequestering of zinc ion], in Neural Stem Cells, Cell Line, Tumor, Mitochondria (PMID 30229906)

Compound: Adenosine Diphosphate Ribose (MeSH D000246)
